A drug

[Properties]
Formula: C22H29O8P. 2Na
Exact mass: 498.1395
Mol weight: 498.41

[Efficacy]
Anti-inflammatory, Glucocorticoid receptor agonist

[Targets]
NR3C1 (GR)

[Pathways of the targets]
Neuroactive ligand-receptor interaction (hsa04080)

[Metabolism]
Enzyme: CYP3A4

[Class]
Anti-inflammatory
DG01955  Corticosteroid
DG02068  Glucocorticoid
Metabolizing enzyme substrate
DG01633  CYP3A/CYP3A4 substrate
DG02913  CYP3A4 substrate

The drug described above: Methylprednisolone sodium phosphate (USAN)
KEGG drug D05001

[Classification]
Anatomical Therapeutic Chemical (ATC) classification > D DERMATOLOGICALS > D07 CORTICOSTEROIDS, DERMATOLOGICAL PREPARATIONS > D07A CORTICOSTEROIDS, PLAIN > D07AA Corticosteroids, weak (group I) > D07AA01 Methylprednisolone
Anatomical Therapeutic Chemical (ATC) classification > D DERMATOLOGICALS > D10 ANTI-ACNE PREPARATIONS > D10A ANTI-ACNE PREPARATIONS FOR TOPICAL USE > D10AA Corticosteroids, combinations for treatment of acne > D10AA02 Methylprednisolone
Anatomical Therapeutic Chemical (ATC) classification > H SYSTEMIC HORMONAL PREPARATIONS, EXCL. SEX HORMONES AND INSULINS > H02 CORTICOSTEROIDS FOR SYSTEMIC USE > H02A CORTICOSTEROIDS FOR SYSTEMIC USE, PLAIN > H02AB Glucocorticoids > H02AB04 Methylprednisolone
Drug groups > Anti-inflammatory > DG01955  Corticosteroid > DG02068  Glucocorticoid > DG00410  Methylprednisolone
Drug groups > Metabolizing enzyme substrate > DG01633  CYP3A/CYP3A4 substrate > DG02913  CYP3A4 substrate > DG00410  Methylprednisolone
Target-based classification of drugs > Nuclear receptors > Estrogen like receptors > 3-Ketosteroid receptor > NR3C1 (GR)
Drug metabolizing enzymes and transporters [br08309.html] > Drug metabolizing enzymes

[Comment]
ATC code: D07AA01 D10AA02 H02AB04
Chemical structure group: DG00410
Product (DG00410): D00407<JP/US> D00751<JP/US> D00979<JP/US>

[Cross-references]
CAS: 5015-36-1
PubChem: 47206729
LigandBox: D05001
J-GLOBAL: J12.822H
